Putrescine (cpd00118) in ModelSEED biochemistry

formula C4H14N2, charge 2, mass 90.0; SMILES [NH3+]CCCC[NH3+]; InChIKey KIDHWZJUCRJVML-UHFFFAOYSA-P

Synonyms: 1,4-Butanediamine; 1,4-Diaminobutane; 1,4-butanediamine; 1,4-diaminobutane; Butane-1,4-diamine; PUTR; Tetramethylenediamine; butane-1,4-bis(aminium)

KEGG C00134; MetaCyc PUTRESCINE; ChEBI 326268; BiGG ptrc

Formed in:
- Ornithine + H+ => CO2 + Putrescine (rxn00470, EC 4.1.1.17)
- H2O + 2 H+ + N-Carbamoylputrescine => CO2 + NH3 + Putrescine (rxn00853, EC 3.5.1.53)
- H2O + N-Acetylputrescine <=> Acetate + Putrescine (rxn00857, EC 3.5.1.62)
- H2O + Agmatine => Urea + Putrescine (rxn00858, EC 3.5.3.11)
- H2O [inside] + ATP [inside] + Putrescine [outside] => ADP [inside] + Phosphate [inside] + H+ [inside] + Putrescine [inside] (rxn05163, EC 3.6.3.31)
- H+ [outside] + Putrescine [outside] <=> H+ [inside] + Putrescine [inside] (rxn05687)
- Ornithine [inside] + Putrescine [outside] <=> Ornithine [outside] + Putrescine [inside] (rxn09214)
- Putrescine [inside] <=> Putrescine [outside] (rxn09216)
- H+ [inside] + Putrescine [outside] <=> H+ [outside] + Putrescine [inside] (rxn13392)
- H2O + O2 + N1-Acetylspermidine => H2O2 + Putrescine + 3-Acetamidopropanal (rxn15944, EC 1.5.3.13, 1.5.3.17)
- H2O + O2 + Spermidine => H2O2 + Putrescine + 3-Aminopropanal (rxn15946, EC 1.5.3.17)
- H+ + Ornithine => CO2 + Putrescine (rxn30044, EC 4.1.1.17)
- N-Carbamoylputrescine => CO2 + NH3 + Putrescine (rxn30736)
- H2O [inside] + ATP [inside] + Putrescine [inside] => ADP [inside] + Phosphate [inside] + H+ [inside] + Putrescine [outside] (rxn42882, EC 7.6.2.q)
- H+ + D-Ornithine => CO2 + Putrescine (rxn54599)
- N-(4-aminobutyl)-3-aminopropanal <=> Putrescine + Propenal (rxn56669)
Consumed in:
- 2 Putrescine <=> NH3 + Homospermidine (rxn00015, EC 2.5.1.44)
- H2O + O2 + Putrescine => NH3 + H2O2 + 4-Aminobutanal (rxn00852, EC 1.4.3.10, 1.4.3.22)
- S-Adenosyl-L-methionine + Putrescine <=> S-Adenosyl-homocysteine + H+ + N-Methylputrescine (rxn00854, EC 2.1.1.53)
- Acetyl-CoA + Putrescine <=> CoA + H+ + N-Acetylputrescine (rxn00855, EC 2.3.1.57)
- 2-Oxoglutarate + Putrescine <=> L-Glutamate + 4-Aminobutanal (rxn00856, EC 2.6.1.29, 2.6.1.82)
- Putrescine + Carbamoylphosphate <=> Phosphate + H+ + N-Carbamoylputrescine (rxn01020, EC 2.1.3.6)
- Putrescine + Spermidine <=> 1,3-Propanediamine + Homospermidine (rxn01405, EC 2.5.1.44, 2.5.1.45)
- Putrescine + S-Adenosylmethioninamine => H+ + 5-Methylthioadenosine + Spermidine (rxn01406, EC 2.5.1.16)
- Putrescine + Caffeoyl-CoA <=> CoA + H+ + N-Caffeoylputrescine (rxn01428, EC 2.3.1.138)
- ATP + L-Glutamate + Putrescine <=> ADP + Phosphate + H+ + gamma-L-Glutamylputrescine (rxn05123, EC 6.3.1.11)
- ATP + L-Glutamate + Putrescine <=> ADP + Phosphate + H+ + gamma-glutamyl-putrescine (rxn08604)
- Putrescine + decarboxy-S-adenosyl-L-methionine <=> 5-Methylthioadenosine + Spermidine (rxn11084)
- S-Adenosyl-L-methionine + Putrescine => CO2 + 5-Methylthioadenosine + Spermidine (rxn13085)
- Pyruvate + Putrescine <=> L-Alanine + 4-Aminobutanal (rxn14077, EC 2.6.1.-, 2.6.1.113)
- NADPH + H+ + Putrescine + L-Aspartate4-semialdehyde => H2O + NADP + Carboxyspermidine (rxn15947, EC 1.5.1.-, 1.5.1.43)
- Putrescine + 4-Coumaroyl-CoA <=> CoA + H+ + p-Coumaroylputrescine (rxn16116, EC 2.3.1.-)
- Putrescine + Feruloyl-CoA <=> CoA + H+ + Subaphyllin (rxn16117, EC 2.3.1.-)
- 2-Oxoglutarate + Putrescine <=> H2O + L-Glutamate + H+ + 1-Pyrroline (rxn17660, EC 2.6.1.82)
- O2 + H+ + Putrescine => H2O + N-hydroxyputrescine (rxn21306)
- ATP + L-Glutamate + Putrescine => ADP + Phosphate + H+ (rxn41010, EC 6.3.1.11)
- NADPH + O2 + Putrescine => H2O + NADP + N-hydroxyputrescine (rxn43405, EC 1.14.13.M63)
- NADPH + O2 + H+ + Putrescine => H2O + NADP + 1,4-diamino-2-butanol (rxn45970, EC 1.14.13.M64)
- O2 + Putrescine => NH3 + H2O2 + H+ + 1-Pyrroline (rxn50158)
- NADPH + H+ + Putrescine + L-Aspartate4-semialdehyde => H2O + NADP + carboxyspermidine (rxn50267)
- Putrescine + Cadaverine <=> NH3 + N-(4-aminobutyl)-cadaverine (rxn58670)
- NADH + H+ + Putrescine + 4-Aminobutanal <=> H2O + NAD + Homospermidine (rxn59895)
- NAD + Putrescine => NADH + H+ + 4-iminobutan-1-amine (rxn60667)